# The Uncharacterized Archaeal 4 or 6 TMS Protein (UA4,6P) Family (TC 9.B.346)

Transporter Classification Database family. Class 9: Incompletely Characterized Transport Systems; subclass 9.B: Putative transport proteins. Superfamily: Glycosyl/Acyl Transferase (GAT) Superfamily. 13 transport systems.

9.B.346.1.1  UP of 177 aas and 4 TMSs
  Example: UP of Candidatus Lokiarchaeon archaeon CR_4
  Protein: OLS15746 - OLS15746.1 hypothetical protein RBG13Loki_0640 - Candidatus Lokiarchaeota archaeon CR_4 - 4 TMS

9.B.346.1.2  Uncharacterized protein of 224 aas and 6 TMSs
  Example: UP of Candidatus Lokiarchaeota archaeon
  Protein: TFG17487.1 - hypothetical protein EU531_03190 - Candidatus Lokiarchaeota archaeon - 6 TMS

9.B.346.1.3  Uncharacterized protein of 236 aas and 6 TMSs
  Example: UP of Candidatus Lokiarchaeota archaeon (sediment metagenome)
  Protein: TFF87993 - TFF87993.1 hypothetical protein EU548_09475 - Candidatus Lokiarchaeota archaeon - 6 TMS

9.B.346.1.4  Uncharacterized protein of 183 aas and 4 TMSs in a 1 + 3 TMS arrangement
  Example: UP of Candidatus Lokiarchaeota archaeon (marine sediment metagenome)
  Protein: RLI66428.1 - hypothetical protein DRO88_01815 - Candidatus Lokiarchaeota archaeon - 4 TMS

9.B.346.1.5  Uncharacterized protein of 179 aas and 4 TMSs in a 1 + 3 TMS arrangement
  Example: UP of Candidatus Lokiarchaeota archaeon (marine sediment metagenome)
  Protein: RLI63385.1 - hypothetical protein DRO88_10065 - Candidatus Lokiarchaeota archaeon - 4 TMS

9.B.346.1.6  Uncharacterized protein of 194 aas and 4 TMSs in a 1 + 2 + 1 TMS arrangement.
  Example: UP of an anaerobic archaeon MK-D1
  Protein: QEE17636.1 - hypothetical protein DSAG12_03473 - anaerobic archaeon MK-D1 - 4 TMS

9.B.346.2.1  Uncharacterized protein of 360 aas and 8 or 9 TMSs. This protein is probably homologous to DUF2029 domain-containing proteins and is therefore likely to be a glycosyl transferase. The integral membrane enzymes of TC families 9.B.142, 9.B.225 and 9.B.346, the former two being glycosyl transferases, are likely to be homologous.
  Example: UP of Lokiarchaeum sp. GC14_75
  Protein: KKK43424 - KKK43424.1 hypothetical protein Lokiarch_27160 - Lokiarchaeum sp. GC14_75 - 8 TMS

9.B.346.2.2  DUF2029 domain protein of 306 aas and 6 TMSs. Shows appreciable sequence similarity with TC# 9.B.142.17.9 and is likely to be homologous with it.
  Example: DUF2029 domain-containing protein of Candidatus Lokiarchaeota archaeon
  Protein: TFF87513.1 - DUF2029 domain-containing protein - Candidatus Lokiarchaeota archaeon - 6 TMS

9.B.346.3.1  UP of 140 aas and 4 TMSs
  Example: UP of Lokiarchaeum sp. GC14_75
  Protein: KKK43191 - KKK43191.1 hypothetical protein Lokiarch_29080 - Lokiarchaeum sp. GC14_75 - 4 TMS

9.B.346.3.2  Uncharacterized protein of 152 aas and 4 TMSs
  Example: UP of Candidatus Lokiarchaeota archaeon (sediment metagenome)
  Protein: TFG21386.1 - hypothetical protein EU530_00085 - Candidatus Lokiarchaeota archaeon - 4 TMS

9.B.346.4.1  Uncharacterized protein of 217 aas and 6 TMSs in a 2 + 4 TMS arrangement.
  Example: UP of Candidatus Prometheoarchaeum syntrophicum
  Protein: WP_147664744.1 - hypothetical protein - Candidatus Prometheoarchaeum syntrophicum - 6 TMS

9.B.346.4.2  Uncharacterized protein of 191 aas and 6 TMSs
  Example: UP of Chloroflexi bacterium (marine sediment metagenome)
  Protein: RLD03736.1 - hypothetical protein DRI65_12240 - Chloroflexi bacterium - 5 TMS

9.B.346.5.1  Uncharacterized protein of 235 aas and 6 TMSs in a 2 + 4 TMS arrangement.
  Example: UP of Acidobacteria bacterium (sediment metagenome)
  Protein: RPJ69876 - RPJ69876.1 hypothetical protein EHM24_17270 - Acidobacteria bacterium - 6 TMS